Possible Homo sapiens genes, matched automatically to the figure's text: GAL, TRIO, FL1, F11

Caption: The pattern of the presence/absence of the assigned LPS glycosyltransferase genes in 65 strains with well-assembled LPS genes. Based on the polymorphism of the carboxy-terminal half of the enzyme, 5 HP1105 alleles are distinguished. The locus JHP0562-0563 contains one or two glycosyltransferase genes among the three possible ones (1 to 3) with the amino-terminal modules (n1 to n3) and the carboxy-terminal counterparts (c1 to c3). The glycosyltransferases responsible for synthesis of core-Trio-Glc and distal Lewis antigens are conserved amongst H. pylori strains; the glycosyltransferases responsible for synthesis of the intervening region between the core-Trio-Glc and the distal Lewis antigens vary substantially among H. pylori populations: both HP1283 and HP1578 are absent in all studied hspEastAsia strains exhibiting JHP0562 (n1c1) and two copies of HP1105 alleles (highlighted in green box). In contrast, strains harbouring the HP1283/HP1578 usually contain only one copy of HP1105 (mostly allele 1) and lack JHP0562 (n1c1) (highlighted in black box).
Paper: East-Asian Helicobacter pylori strains synthesize heptan-deficient lipopolysaccharide. Hong Li, et al. PLoS Genet. 2019 Nov;15(11):e1008497. PMC6892558, F4
Pathway figure: East-Asian Helicobacter pylori strains synthesize heptan-deficient lipopolysaccharide
